Pathway depiction of metabolites altered with STCH or STKD feeding
Adaptive changes in amino acid metabolism permit normal longevity in mice consuming a low-carbohydrate ketogenic diet. Nicholas Douris, et al. Biochim Biophys Acta. ;1852(10 Pt A):2056-2065. PMC4862866, F6

Pathway depiction of metabolites altered with STCH or STKD feeding. Critical metabolic intermediates in BCAA metabolism, the citric acid cycle, ketogenesis, β-oxidation, and tryptophan catabolism pathways are shown. Chow values are normalized to “1”. The graph depicting Aminocarboxymuconate Semialdehyde Decarboxylase (ACMSD) denotes gene expression. Data is shown as means ± SEM. Asterisks designate significance by Student’s t-test. *P < 0.05, **P < 0.01, ***P < 0.001, ****P < 0.0001. n = 8 per group.

Text mining of the figure suggests these Homo sapiens genes: ACMSD
